Reaction: 2 NADH + acetyl-CoA + 2 H(+) = ethanol + CoA + 2 NAD(+)
Mass and charge balanced.
Compounds:
- NADH (MNXM10; chebi:57945), C21H27N7O14P2, charge -2, SMILES NC(=O)C1=CN([C@@H]2O[C@H](COP(=O)([O-])OP(=O)([O-])OC[C@H]3O[C@@H](N4C=NC5=C4N=CN=C5N)[C@H](O)[C@@H]3O)[C@@H](O)[C@H]2O)C=CC1
- acetyl-CoA (MNXM1104266; chebi:57288), C23H34N7O17P3S, charge -4, SMILES CC(=O)SCCNC(=O)CCNC(=O)[C@H](O)C(C)(C)COP(=O)([O-])OP(=O)([O-])OC[C@H]1O[C@@H](N2C=NC3=C2N=CN=C3N)[C@H](O)[C@@H]1OP(=O)([O-])[O-]
- H(+) (MNXM1; mnx:PROTON), H, charge 1, SMILES [H+]
- ethanol (MNXM1108092; chebi:16236), C2H6O, charge 0, SMILES CCO
- CoA (MNXM727276; chebi:57287), C21H32N7O16P3S, charge -4, SMILES CC(C)(COP(=O)([O-])OP(=O)([O-])OC[C@H]1O[C@@H](N2C=NC3=C2N=CN=C3N)[C@H](O)[C@@H]1OP(=O)([O-])[O-])[C@@H](O)C(=O)NCCC(=O)NCCS
- NAD(+) (MNXM8; chebi:57540), C21H26N7O14P2, charge -1, SMILES NC(=O)C1=CC=C[N+]([C@@H]2O[C@H](COP(=O)([O-])OP(=O)([O-])OC[C@H]3O[C@@H](N4C=NC5=C4N=CN=C5N)[C@H](O)[C@@H]3O)[C@@H](O)[C@H]2O)=C1

The same reaction in each source database:
- BiGG: Coenzyme A + Ethanol + 2 Nicotinamide adenine dinucleotide = Acetyl-CoA + 2 H+ + 2 Nicotinamide adenine dinucleotide - reduced
- ModelSEED: 2 NADH + Acetyl-CoA + 2 H+ = 2 NAD + CoA + Ethanol

Names: Acetaldehyde-CoA dehydrogenase, mitochondrial; Acetaldehyde dehydrogenase; ADHEr; acetaldehyde-CoA dehydrogenase; R_ACDHmi

Source identifiers: BiGG ACDHmi, BiGG ADHEr, ModelSEED rxn10139, ModelSEED rxn34189
MetaNetX MNXR190525
